A biosynthetic gene cluster
Organism: Streptomyces argillaceus (NCBI taxon 41951)
Biosynthetic class: NRPS, Type I; PKS
Locus: LT989885.1, positions 1-26743. Evidence linking the locus to the compound: Correlation of genomic and metabolomic data
Annotation: completeness unknown, quality questionable.

Genes, in cluster order
- antaA (172 aa, - strand): RNA_polymerase,_sigma-24_subunit. predicted role: regulatory
- antaB (463 aa, - strand): Putative acyltransferase. predicted role: biosynthetic, additional; domain order Condensation_LCL
- antaC (2958 aa, + strand): NRPS. predicted role: biosynthetic; domain order Condensation_Starter - AMP-binding - PCP - Condensation_LCL - CAL_domain - PKS_KR - PCP
- antaD (1271 aa, + strand): Type I PKS. predicted role: biosynthetic; domain order PKS_KS(Hybrid-KS) - PKS_AT - PCP - Thioesterase
- antaE (409 aa, + strand): crotonyl-CoA_reductase. predicted role: biosynthetic, additional; domain order PKS_ER
- antaF (494 aa, - strand): putative Acyl-CoA ligase. predicted role: biosynthetic, additional; domain order AMP-binding
- antaG (86 aa, - strand): acyl_carrier_protein. predicted role: biosynthetic, additional; domain order PP-binding
- antaH (450 aa, + strand): phenylacetate-CoA oxigenase
- antaI (103 aa, + strand): 1,2-phenylacetate-CoA epoxidase
- antaJ (286 aa, + strand): phenylacetate-CoA oxigenase
- antaK (170 aa, + strand): phenylacetate-CoA oxigenase
- antaL (395 aa, + strand): phenylacetate-CoA oxigenase. predicted role: other
- antaM (263 aa, + strand): 3-oxoacyl-ACP reductase. predicted role: biosynthetic, additional; domain order PKS_KR
- antaN (282 aa, + strand): tryptophan 2,3-dioxygenase
- antaO (282 aa, + strand): lipase. predicted role: biosynthetic, additional; domains Abhydrolase_6
- antaP (419 aa, + strand): kynureninase. predicted role: biosynthetic, additional; domain order Aminotran_5

Assembly line
Modules named Unk have no recorded position, so they may be out of order or listed twice.
Module Unk01 on antaC (NRPS type1): adenylation selecting threonine [Structure-based inference [PMID 29795673]]
Module Unk02 on antaF (NRPS type1): adenylation selecting anthanillic acid [Structure-based inference; Homology]

References: PMID 29795673

This cluster makes antimycin A1B (MIBiG BGC0001455).

Compounds
- antimycin A1B: C28H40N2O9, 548.2734 Da; SMILES CCCCCCC1C(C(OC(=O)C(C(OC1=O)C)NC(=O)C2=C(C(=CC=C2)NC=O)O)C)OC(=O)CC(C)C; bioactivity: insecticidal; database ids pubchem:12550